Organism: Escherichia coli O139:H28 (strain E24377A / ETEC)

Member: Phosphatidylglycerol--prolipoprotein diacylglyceryl transferase, gene lgt (EcE24377A_3148), UniProt A7ZQT4, EC 2.5.1.145
  L-cysteinyl-[prolipoprotein] + a 1,2-diacyl-sn-glycero-3-phospho-(1'-sn-glycerol) = an S-1,2-diacyl-sn-glyceryl-L-cysteinyl-[prolipoprotein] + sn-glycerol 1-phosphate + H(+) [RHEA:56712]
  Location: Cell inner membrane; Multi-pass membrane protein
  Function: Catalyzes the transfer of the diacylglyceryl group from phosphatidylglycerol to the sulfhydryl group of the N-terminal cysteine of a prolipoprotein, the first step in the formation of mature lipoproteins.
  Evidence for the pathway: by sequence model

Pathway: lipoprotein biosynthesis (diacylglyceryl transfer) (protein modification) in Escherichia coli O139:H28 (strain E24377A / ETEC).
